Small RNA: MicL
Species: Escherichia coli K-12 MG1655
Database: sRNATarBase 3
Regulator gene: ncRNA

Repressed targets (1):
- lpp, murein lipoprotein: mRNA target, target positions 16..28; sRNA positions 38..49
